Curated chemical-gene interactions, Comparative Toxicogenomics Database
Organism: Mus musculus

The compound results in increased expression of mRNA:
- Aqp5, Cdkn1a, Ltf (PMID 19654927)

The compound results in increased activity of protein:
- Esr1 (PMID 19654927)

The compound results in increased expression of protein:
- Mki67 (PMID 19654927)

Interactions in context:
- Fulvestrant inhibits the reaction [the compound results in increased expression of LTF mRNA] (PMID 19654927)
- Fulvestrant inhibits the reaction [the compound results in increased expression of MKI67 protein] (PMID 19654927)

Compound: 1,7-diphenyl-5-heptene-3-one (MeSH C557531)
